RbsR regulon
Streptomyces coelicolor A3(2), RegPrecise 3

Biological process: Ribose utilization
Effector: Ribose
Regulator family: LacI
Regulator locus tag: SCO2745
Regulog: RbsR - Streptomycetaceae
Regulator type: Transcription factor
Regulation mode: repressor
Size: 5 genes in 1 operons
Method: comparative genomics reconstruction; positions are relative to the first gene's start codon

Regulated operons:
- rbsR-rbsA-rbsBC-rbsK-rbsD. Site: CCGTGTAATCGATTCCACGA at -35 (score 6.8). Genes: rbsR (SCO2745): Transcriptional repressor of ribose utilization, LacI famil; rbsA (SCO2746): Ribose ABC transporter, ATP-binding protein (TC 3.A.1.2.1); rbsBC (SCO2747): Ribose ABC transport system, periplasmic ribose-binding protein RbsB (TC 3.A.1.2.1) / Ribose ABC transport system, permease protein RbsC (TC 3.A.1.2.1); rbsK (SCO2748): Ribokinase (EC 2.7.1.15); rbsD (SCO2749): D-ribose pyranase (D-ribose mutarotase) (EC 5.5.1.n1).
